MNXR180072: TR_met659_c_p

Reaction: 1-18:1-2-16:0-digalactosyldiacylglycerol [side 1] = 1-18:1-2-16:0-digalactosyldiacylglycerol [side 2]
Mass and charge balanced. Transport between compartments.
Compounds:
- 1-18:1-2-16:0-digalactosyldiacylglycerol (MNXM13871; metacycM:CPD-8160), C49H90O15, charge 0, SMILES CCCCCCCC/C=C\CCCCCCCC(=O)OC[C@H](CO[C@@H]1O[C@H](CO[C@@H]2O[C@H](CO)[C@H](O)[C@H](O)[C@H]2O)[C@H](O)[C@H](O)[C@H]1O)OC(=O)CCCCCCCCCCCCCCC

The same reaction in each source database:
- ModelSEED rxn31909 (TR_met659_c_p): 1-18:1-2-16:0-digalactosyldiacylglycerol [inside] = 1-18:1-2-16:0-digalactosyldiacylglycerol [outside]
- ModelSEED rxn31913 (TR_met659_c_m): 1-18:1-2-16:0-digalactosyldiacylglycerol [inside] = 1-18:1-2-16:0-digalactosyldiacylglycerol [outside]
